hsa-miR-29a-3p
Organism: Homo sapiens
Identifier: MIMAT0000086

Regulation collected from pathway and interaction resources:
MYC (Myc proto-oncogene protein) represses transcription of hsa-miR-29a-3p [TransmiR; PMID 18066065, 20564213]
NFKB1 (Nuclear factor NF-kappa-B p105 subunit) represses transcription of hsa-miR-29a-3p [TransmiR; PMID 18977326, 20564213]
TP53 (Cellular tumor antigen p53) activates (majority of sources) or inhibits hsa-miR-29a-3p [TransmiR; PMID 21522133, 26886852]
YY1 (Transcriptional repressor protein YY1) activates (majority of sources) or inhibits hsa-miR-29a-3p [TransmiR; PMID 18977326, 28593745]
CEBPA (CCAAT/enhancer-binding protein alpha) regulates transcription of hsa-miR-29a-3p [TransmiR; PMID 20628397]
DNMT3A (DNA (cytosine-5)-methyltransferase 3A) represses transcription of hsa-miR-29a-3p [TransmiR; PMID 23939044]
DNMT3B (DNA (cytosine-5)-methyltransferase 3B) represses transcription of hsa-miR-29a-3p [TransmiR; PMID 23939044]
E2F1 (Transcription factor E2F1) induces transcription of hsa-miR-29a-3p [TransmiR; PMID 27356624]
FOXA2 (Hepatocyte nuclear factor 3-beta) induces transcription of hsa-miR-29a-3p [TransmiR; PMID 24722248]
GLI1 (Transcription activator GLI1) represses transcription of hsa-miR-29a-3p [TransmiR; PMID 20564213]
HDAC4 (Histone deacetylase 4) represses transcription of hsa-miR-29a-3p [TransmiR; PMID 27196750]
HMGA1 (High mobility group protein HMG-I/HMG-Y) induces transcription of hsa-miR-29a-3p [TransmiR; PMID 19169275]
IL4 (Interleukin-4) represses transcription of hsa-miR-29a-3p [TransmiR; PMID 20201077]
MITF (Microphthalmia-associated transcription factor) regulates transcription of hsa-miR-29a-3p [TransmiR; PMID 19056895]
NFE2L2 (Nuclear factor erythroid 2-related factor 2) induces transcription of hsa-miR-29a-3p [TransmiR; PMID 25283360]
NR1H4 (Bile acid receptor) induces transcription of hsa-miR-29a-3p [TransmiR; PMID 21511916]
RELA (Transcription factor p65) represses transcription of hsa-miR-29a-3p [TransmiR; PMID 26552447]
SMAD3 (SMAD family member 3) represses transcription of hsa-miR-29a-3p [TransmiR; PMID 23126427]
SOX9 (Transcription factor SOX-9) represses transcription of hsa-miR-29a-3p [TransmiR; PMID 24467486]
STAT1 (Signal transducer and activator of transcription 1-alpha/beta) induces transcription of hsa-miR-29a-3p [TransmiR; PMID 28593745]
STAT3 (Signal transducer and activator of transcription 3) induces transcription of hsa-miR-29a-3p [TransmiR; PMID 26108174]
TGFB1 (Transforming growth factor beta-1 proprotein) represses transcription of hsa-miR-29a-3p [TransmiR; PMID 20201077]